Sync (MGI:MGI:1916078)
GO-CAM causal activity model. Organism: Mus musculus.

Annotated activities:
- Sync acts causally upstream of or within intermediate filament-based process [PMID 11330864]
- Sync has protein binding; input Des [PMID 11694502]
Other statements:
- Sync (located in Z disc) [PMID 11694502]
- Sync (located in cytoplasm) [PMID 11053421]
- Sync (located in cytosol (part of skeletal muscle tissue)) [PMID 11694502]
- Sync (located in intermediate filament) [PMID 11053421]
- Sync (located in neuromuscular junction) [PMID 11330864]
- Sync (located in sarcolemma) [PMID 11694502]